Sp1 transcription factor (gene SP1, UniProt A0JNC9, BMDBP02359)

Organism: Bos taurus
Type: enzyme
General function: Involved in double-stranded DNA binding

Associated metabolites:
Zinc